EC 2.3.1.209, dTDP-4-amino-4,6-dideoxy-D-glucose acyltransferase (SABIO-RK enzyme)
Class: Transferases > Acyltransferases > Acyltransferases

Reactions measured:
- Acetyl-CoA + dTDP-4-amino-4,6-dideoxy-D-glucose <-> Coenzyme A + dTDP-4-acetamido-4,6-dideoxy-D-glucose